glycolysis IV

Organism: Arabidopsis thaliana
Source: AraCyc PMN 17

Reaction steps:
1. ATP + β-D-fructofuranose 6-phosphate => H+ + ADP + β-D-fructofuranose 1,6-bisphosphate (EC 2.7.1.11; 6PFRUCTPHOS-RXN)
   enzyme: 6-phosphofructokinase, encoded by AT4G26270, AT1G19600, AT5G47810, AT4G27600, AT5G61580, AT1G06730, AT2G22480, AT4G32840, AT4G29220, AT5G56630
2. β-D-fructofuranose 6-phosphate + pyrophosphate <=> H+ + phosphate + β-D-fructofuranose 1,6-bisphosphate (EC 2.7.1.90; 2.7.1.90-RXN)
   enzyme: pyrophosphate-dependent phosphofructokinase, encoded by AT1G76550, AT4G04040, AT1G20950, AT1G12000
   enzyme: diphosphate--fructose-6-phosphate 1-phosphotransferase, encoded by AT4G08876
3. β-D-fructofuranose 1,6-bisphosphate <=> glycerone phosphate + D-glyceraldehyde 3-phosphate (EC 4.1.2.13; F16ALDOLASE-RXN)
   enzyme: fructose-bisphosphate aldolase, encoded by AT2G01140, AT2G36460, AT4G38970, AT4G26530, AT3G52930, AT5G03690, AT2G21330, AT4G26520
   follows step 1
4. glycerone phosphate <=> D-glyceraldehyde 3-phosphate (EC 5.3.1.1; TRIOSEPISOMERIZATION-RXN)
   enzyme: triose-phosphate isomerase, encoded by AT2G21170; located in chloroplast; evidence: PMID 20097871. Note: This enzyme appears to be important for allowing seedlings to make use of seed energy stores before they can become autotrophic [PMID 20097871]. pdTPI had an activity of 32.2 nmol min^-1 mg^-1 when assayed in vitro [PMID 20097871]. A ptPDI mutant with reduced transcript levels (SALK_152526) is severely stunted in growth. The seeds germinate at a rate comparable to wild type seeds but they begin to show aberrant phenotypes 3 to 4 days post-germination. Their cotyledons are paler and their primary roots are shorter than in wild type seedlings. The mutants have fewer chloroplasts per cell and the chloroplast differentiation seems to be delayed. They have fewer starch granules in their stroma. These mutants grow like wild type seedlings under dark-grown conditions. Light-grown pdtpi mutant tissue has roughly 40% less triose phosphate isomerase activity than comparable wild-type tissue. pdtpi seedlings also have elevated levels of glycerol, glycerol-3-phosphate, and dihydroxyacetone phosphate (DHAP) and reduced levels of glyceraldehyde-3-phosphate [PMID 20097871]. The level of methylglyoxal (MG) is doubled in mutant seedlings. Total lipid content is slightly reduced, but there are notable differences between various lipid components (e.g. MGDG vs. DGDG). Overall the changes in composition indicate an enhancement of the eukaryotic galactolipid biosynthesis pathway and a decrease in the prokaryotic pathway variant. DHAP and MG accumulation in the mutant may be responsible for many of the aberrant phenotypes [PMID 20097871].
   enzyme: triose-phosphate isomerase, encoded by AT3G55440; inhibited by glutathione disulfide; evidence: PMID 12881492. Note: A triose-phosphate isomerase (TGI)-encoding gene of Arabidopsis thaliana was cloned through PCR amplification and expressed in E. coli from which recombinant enzymes were extracted [PMID 12881492]. The enzyme proved to be very labile in the absence of bovine serum albumine (BSA) which, being rich in cysteine residues, serves as an antioxidant stabilizing agent. Under these conditions, the enzyme was shown to have triose-phosphate isomerase activity [PMID 12881492]. The activity of the enzyme is reduced to less than 20% in the presence of 2.5 mM glutathione disulfide. This inactivation is reversible by addition of glutathione. In the absence of BSA or L-dithiothreitol, the recombinant enzyme was rapidly and irreversibly inactivated, suggesting that it is subject to spontaneous oxidation. This phenomenon is promoted by the addition of glutathione [PMID 12881492].
5. D-glyceraldehyde 3-phosphate + phosphate + NAD+ <=> H+ + 3-phospho-D-glyceroyl phosphate + NADH (EC 1.2.1.12; GAPOXNPHOSPHN-RXN)
   enzyme: glyceraldehyde-3-phosphate dehydrogenase (NAD(H)-dependent, encoded by GapB (AT1G42970.1). Note: It is unclear whether this enzyme is capable of functioning as a monomer. In higher plant chloroplasts, the GapB enzyme is part of an A2B2 heterotetramer (see AB-GADPH and AB-GADPH). Interestingly, the GapB protein is very similar to the GapA proteins in its N-terminal end, but, it has a C-terminal extension (CTE) with homology to a portion of the CP12 negative regulatory protein (see CP12-2). While CP12-2) makes the A4-GADPH complex redox-sensitive, the CTE of GapB makes the A2B2 complex redox-sensitive and subject to autoregulation. Both of these mechanisms help to reduce the NADPH-dependent activity of the enzyme complexes in the dark [PMID 17031544]. GapB has not yet been experimentally characterized in Arabidopsis, but its activity and participation in complexes has been inferred from other studies in the chloroplasts of higher plants [PMID 17031544].
   enzyme: glyceraldehyde-3-phosphate dehydrogenase (phosphorylating), encoded by GapC-1 (AT3G04120), AT1G13440
   enzyme: glyceraldehyde-3-phosphate dehydrogenase, encoded by GapCp-1 (AT1G79530), GapCp-2 (AT1G16300); located in plastid; evidence: PMID 19675149. Note: Glycolytic glyceraldehyde-3-phosphate dehydrogenase (GAPDH) catalyzes the conversion of glyceraldehyde-3-phosphate to 1,3-bisphosphoglycerate with concomitant reduction of NAD+ to NADH. Among the seven GAPDH genes in the Arabidopsis genome, two are plastidic, GAPCp1 (At1g79530) and GAPCp2 (At1g16300). In GAPCp1 and GAPCp2 double mutants, the NAD+-dependent GAPDH activity was reduced for about 25% in plastid-enriched fractions, when compared to controls. The double mutant plants had arrested root development, a phenotype could be reversed by serine supplementation in the growth medium. It suggests that the in vivo function of the plastidic GAPDH genes is to supply the 3-phosphoglycerate substrate to the phosphorylated pathway of serine biosynthesis in the plastid.
   follows step 3
6. 3-phospho-D-glyceroyl phosphate + ADP <=> 3-phospho-D-glycerate + ATP (EC 2.7.2.3; PHOSGLYPHOS-RXN)
   enzyme: phosphoglycerate kinase, encoded by AT3G12780, PGK (AT1G79550), AT1G56190
7. D-glyceraldehyde 3-phosphate + NADP+ + H2O => 2 H+ + 3-phospho-D-glycerate + NADPH (EC 1.2.1.9; 1.2.1.9-RXN)
   enzyme: glyceraldehyde 3-phosphate dehydrogenase, encoded by NP-GAPDH (AT2G24270); evidence: PMID 16927206. Note: An Arabidopsis thaliana mutant containing a T-DNA insertion in the NP-GAPDH gene was confirmed to be defective in non-phosphorylating glyceraldehydes 3-phosphate dehydrogenase activity by enzymatic assay [PMID 16927206]. Incidentally, in this mutant line, it was shown that the activity of the phosphorylating glyceraldehydes 3-phosphate dehydrogenase (presumably encoded by the Arabidopsis gene AT3G04120) was increased, possibly to compensate for the absence of the non-phosphorylating enzyme [PMID 16927206].
   follows step 4
8. 3-phospho-D-glycerate <=> 2-phospho-D-glycerate (EC 5.4.2.12; 3PGAREARR-RXN)
   enzyme: phosphoglycerate mutase (2,3-diphosphoglycerate-independent), encoded by AT4G09520, AT1G09780, AT3G08590, AT3G30841
   follows step 6
9. 2-phospho-D-glycerate <=> phosphoenolpyruvate + H2O (EC 4.2.1.11; 2PGADEHYDRAT-RXN)
   enzyme: enolase, encoded by AT2G36530; evidence: PMID 12032082. Note: An Arabidopsis thaliana mutant (los2) was characterized, which exhibits a wilting phenotype under cold and light growth conditions (no phenotype was observed under dark cold or normal growth conditions) [PMID 12032082]. The point mutation was identified in the LOS gene which was predicted to encode a protein with enolase (phosphopyruvate hydratase) activity. The gene was heterologously expressed in E. coli where its function was confirmed [PMID 12032082]. Expression of the los2 mutant gene produced a protein with a significantly reduced activity at 22°C. Tissue extracts of the mutant Arabidopsis plants also had a significantly lower enolase activity at 22°C [PMID 12032082].
   enzyme: phosphopyruvate hydratase, encoded by AT2G29560
   enzyme: phosphopyruvate hydratase, encoded by AT1G74030; located in plastid
10. H+ + phosphoenolpyruvate + ADP => pyruvate + ATP (EC 2.7.1.40; PEPDEPHOS-RXN)
   enzyme: pyruvate kinase, encoded by AT4G26390, AT3G25960, AT3G55650, AT5G56350, AT5G63680, AT3G04050, AT3G49160, AT5G08570, AT2G36580, AT3G55810, AT3G52990

Genes (57): PFK3, AT1G19600, PFK2, NARA5, PFK4, AT1G06730, PFK5, PFK6, PFK1, PFK7, AT1G76550, AT4G08876, MEE51, AT1G20950, AT1G12000, PDE345, FBA6, FBA2, FBA5, FBA8, FBA4, FBA1, FBA7, TIM, TPI, GAPB, GAPC1, GAPC2, GAPCP-1, GAPCP-2, PGK1, PGK, AT1G56190, ALDH11A3, AT4G09520, iPGAM1, iPGAM2, AT3G30841, LOS2, ENOC, ENO1, AT4G26390, AT3G25960, AT3G55650, AT5G56350, AT5G63680, AT3G04050, AT3G49160, AT5G08570, AT2G36580, AT3G55810, AT3G52990, CP12-2, GAPA-2, PKP-BETA1, PKP-ALPHA, PKp3

Identifier: PWY-1042
Pathway class: Glycolysis
Part of: superpathway of cytosolic glycolysis (plants), pyruvate dehydrogenase and TCA cycle
Linked pathways: glycerone phosphate -> Calvin-Benson-Bassham cycle; 3-phospho-D-glycerate -> glycolysis I (from glucose 6-phosphate); pyruvate -> pyruvate decarboxylation to acetyl CoA I; β-D-fructofuranose 6-phosphate -> sucrose degradation III (sucrose invertase)
References: PMID 1328248, 2840062, 12953116, 15134745

Summary:
Supporting evidence for this pathway in Arabidopsis thaliana col: This pathway is on the list of Common Viridiplantae Pathways (CVP) generated for the COMET project, which includes pathways that are thought to be present in all or most Viridiplantae species including algae. All UPP pathways are automatically imported into databases regardless of Pathologic predictions. Summary from MetaCyc: General Background Glycolysis, which was first studied as a pathway for the utilization of glucose, is one of the major pathways of central metabolism, the other two being the pentose phosphate pathway and the TCA cycle. Glycolysis is essential under all conditions of growth, because it produces six of the 13 precursor metabolites that are the starting materials for the biosynthesis of building blocks for macromolecules and other needed small molecules (the six compounds are β-D-glucose 6-phosphate, β-D-fructofuranose 6-phosphate, glycerone phosphate, 3-phospho-D-glycerate, phosphoenolpyruvate, and pyruvate). Glycolysis can be found, if at least in part, in almost all organisms. Even though glycolysis is often described starting with glucose, other hexoses (e.g. fructose) can also serve as input (as its name implies - glycose is a general term for simple sugars). Glycolysis has evolved to fulfill two essential functions: i) it oxidizes hexoses to generate ATP, reductants and pyruvate, and ii) being an amphibolic pathway (pathway that involves both catabolism and anabolism), it can reversibly produce hexoses from various low-molecular weight molecules. Because various degradation pathways feed into glycolysis at many different points, glycolysis or portions of it run in the forward or reverse direction, depending on the carbon source being utilized, in order to satisfy the cell's need for precursor metabolites and energy. This switching of direction is possible because all but two of the enzymatic reactions comprising glycolysis are reversible, and the conversions catalyzed by the two exceptions are rendered functionally reversible by other enzymes (fructose-1,6-bisphosphatase and phosphoenolpyruvate synthetase) that catalyze different irreversible reactions flowing in the opposite direction. About This Pathway This varant of glycolysis includes two enzymes that are different from those described in other variants: EC 2.7.1.90, which provides an alternative to EC 2.7.1.11, and EC 1.2.1.9, which provides a bypass between D-glyceraldehyde 3-phosphate and 3-phospho-D-glycerate. These enzyme are found in both prokaryotes and eukaryotes, but are more common in lower eukaryotes and plants. In plants, glycolysis is the predominant pathway fueling respiration (see TCA cycle II (plants and fungi)) because, unlike animal mitochondria, plant mitochondria rarely respire fatty acids. In plants, this pathway occurs in two different subcellular locations: the cytosol and plastids, which are the sites of sucrose degradation III (sucrose invertase) and starch degradation II, respectively. Whereas the plastidic glycolysis pathway is identical to the conventional microbial glycolysis (see glycolysis III (from glucose)), the cytosolic pathway (i.e. this pathway) is slightly modified. These pathways can interact with one another though the action of highly selective transporters present in the inner plastid envelope. In chloroplasts in the dark, as well as in plastids of non-photosynthetic tissues, the primary function of the glycolitic pathway is the degradation of starch to generate carbon skeletons, reductants and ATP for anabolic pathways such as that of fatty acid biosynthesis initiation (type II) via pyruvate decarboxylation to acetyl CoA I. In the cytosol, the same products are generated from the degradation of sucrose. In the cytosol, two enzymes catalyze alternative reactions to those of the plastidic pathway: EC 2.7.1.90 and EC 1.2.1.9. The former enzyme, EC 2.7.1.90, provides an alternative to EC 2.7.1.11; it utilizes pyrophosphate rather than ATP to convert β-D-fructofuranose 6-phosphate to β-D-fructofuranose 1,6-bisphosphate. The plant cytosol lacks soluble inorganic alkaline pyrophosphatases and, consequently, contains higher concentrations of pyrophosphate (up to 0.3 mM ). It has been proposed that the utilization of pyrophosphate rather than that of ATP in glycolysis is favored under nutritional Pi deprivation or oxygen deficiency [PMID 15012287]. The second enzyme, EC 1.2.1.9, provides a bypass between D-glyceraldehyde 3-phosphate and 3-phospho-D-glycerate, which allows for their conversion without phosphorylation by a non-phosphorylating glyceraldehyde 3-P dehydrogenase [PMID 15012287, 16927206]. This reaction produces NADPH but not ATP.
